UMP biosynthesis via de novo pathway in Burkholderia pseudomallei (strain 1710b)

Class: Pyrimidine metabolism

Sub-pathway: (S)-dihydroorotate from bicarbonate
Step 2 of 3: Aspartate carbamoyltransferase catalytic subunit, gene pyrB (BURPS1710b_3167), UniProt Q3JPG4, EC 2.1.3.2
  carbamoyl phosphate + L-aspartate = N-carbamoyl-L-aspartate + phosphate + H(+) [RHEA:20013]
  Evidence for the pathway: by sequence model

Sub-pathway: orotate from (S)-dihydroorotate (quinone route)
Step 1 of 1: Dihydroorotate dehydrogenase (quinone), gene pyrD (BURPS1710b_1978), UniProt Q3JSS8, EC 1.3.5.2
  (S)-dihydroorotate + a quinone = orotate + a quinol [RHEA:30187]
  Cofactors: FMN
  Location: Cell membrane; Peripheral membrane protein
  Evidence for the pathway: by sequence model
